Pyruvate fermentation to lactate in Staphylococcus aureus (strain USA300)

Class: Fermentation

Sub-pathway: (S)-lactate from pyruvate
Step 1 of 1: L-lactate dehydrogenase 1, gene ldh1 (SAUSA300_0235), UniProt Q2FK29, EC 1.1.1.27
  (S)-lactate + NAD(+) = pyruvate + NADH + H(+) [RHEA:23444]
  Location: Cytoplasm
  Evidence for the pathway: by sequence model
Step 1 of 1: L-lactate dehydrogenase 2, gene ldh2 (SAUSA300_2537), UniProt Q2FDQ7, EC 1.1.1.27
  (S)-lactate + NAD(+) = pyruvate + NADH + H(+) [RHEA:23444]
  Location: Cytoplasm
  Function: Catalyzes the conversion of lactate to pyruvate (Potential). Contributes to S.aureus growth during nitrosative stress in both aerobically and anaerobically cultured cells, despite playing a secondary role in this resistance mechanism (By similarity).
  Evidence for the pathway: by sequence model
